Kinetic measurements of one enzymatic reaction
Homo sapiens: Cysteine endopeptidases (EC 3.4.22), ATG4A (Q8WYN0), MAP1LC3B (Q9GZQ8). Source: A high-throughput FRET-based assay for determination of Atg4 activity (PMID 22302004).
  - forward direction; rate law Michaelis-Menten; recombinant; pH 7.5, 37 °C; concentration(LC3B) 0 to 8e-06 M, Km(LC3B) 0.000474 ± 6.5e-05 M, concentration(unknown compound) 0.0025 mg/ml, kcat/Km(LC3B) 49.2 M^-1 s^-1
  - forward direction; inhibited by N-Ethylmaleimide
Homo sapiens: Cysteine endopeptidases (EC 3.4.22), MAP1LC3B (Q9GZQ8), ATG4B (Q9Y4P1). Source: A high-throughput FRET-based assay for determination of Atg4 activity (PMID 22302004).
  - forward direction; rate law Michaelis-Menten; recombinant; pH 7.5, 37 °C; kcat/Km(LC3B) 1.2e+05 M^-1 s^-1, concentration(unknown compound) 0.0005 mg/ml, Km(LC3B) 7.1e-05 ± 1.7e-05 M, concentration(LC3B) 0 to 8e-06 M
  - forward direction; inhibited by N-Ethylmaleimide

Reaction: H2O + LC3B <-> MPSE...QETFG + MKLSV (SABIO-RK)